Organism: Saccharomyces cerevisiae S288C
Source: Saccharomyces Genome Database

Targets (49):
- CTP1 (YBR291C), Ctp1p: microarray RNA expression level
- HSP30 (YCR021C), Hsp30p: microarray RNA expression level
- HCM1 (YCR065W), Hcm1p: chromatin immunoprecipitation-chip
- SLC1 (YDL052C), 1-acylglycerol-3-phosphate O-acyltransferase SLC1: microarray RNA expression level
- YDL152W: microarray RNA expression level
- AGE1 (YDR524C), GTPase-activating protein AGE1: chromatin immunoprecipitation-chip
- YDR524C-B, uncharacterized protein: chromatin immunoprecipitation-chip
- YDR524W-C, uncharacterized protein: chromatin immunoprecipitation-chip
- SNA2 (YDR525W-A), Sna2p: chromatin immunoprecipitation-chip
- RBA50 (YDR527W), Rba50p: chromatin immunoprecipitation-chip
- FIT1 (YDR534C), Fit1p: microarray RNA expression level
- FTR1 (YER145C), high-affinity iron permease FTR1: microarray RNA expression level
- CLB6 (YGR109C), B-type cyclin CLB6: chromatin immunoprecipitation-chip
- YGR109W-A, gag protein: chromatin immunoprecipitation-chip
- YGR109W-B, gag-pol fusion protein: chromatin immunoprecipitation-chip
- YGR137W: microarray RNA expression level
- TOS2 (YGR221C), Tos2p: chromatin immunoprecipitation-chip
- PET54 (YGR222W), Pet54p: chromatin immunoprecipitation-chip
- ARN2 (YHL047C), siderophore transporter: microarray RNA expression level
- GIC1 (YHR061C), Gic1p: chromatin immunoprecipitation-chip
- NET1 (YJL076W), Net1p: microarray RNA expression level
- SGM1 (YJR134C), Sgm1p: microarray RNA expression level
- MPE1 (YKL059C), cleavage polyadenylation factor subunit MPE1: microarray RNA expression level
- YKL070W, uncharacterized protein: microarray RNA expression level
- YKL096C-B, uncharacterized protein: chromatin immunoprecipitation-chip
- CWP1 (YKL096W), Cwp1p: microarray RNA expression level
- CWP2 (YKL096W-A), Cwp2p: chromatin immunoprecipitation-chip
- PUT1 (YLR142W), proline dehydrogenase: microarray RNA expression level
- BUB2 (YMR055C), Bub2p: microarray RNA expression level
- YMR172C-A: microarray RNA expression level
- GAS1 (YMR307W), 1,3-beta-glucanosyltransferase GAS1: chromatin immunoprecipitation-chip
- MSK1 (YNL073W), lysine--tRNA ligase MSK1: microarray RNA expression level
- AVT4 (YNL101W), Avt4p: microarray RNA expression level
- PCL1 (YNL289W), Pcl1p: chromatin immunoprecipitation-chip
- ZIM17 (YNL310C), Zim17p: microarray RNA expression level
- CSI2 (YOL007C), Csi2p: chromatin immunoprecipitation-chip
- ENB1 (YOL158C), Enb1p: microarray RNA expression level
- SKI7 (YOR076C), Ski7p: microarray RNA expression level
- ENV9 (YOR246C), Env9p: chromatin immunoprecipitation-chip
- SRL1 (YOR247W), Srl1p: chromatin immunoprecipitation-chip
- NDD1 (YOR372C), Ndd1p: chromatin immunoprecipitation-chip
- NUD1 (YOR373W), Nud1p: chromatin immunoprecipitation-chip
- FRE3 (YOR381W), ferric-chelate reductase: microarray RNA expression level
- FIT2 (YOR382W), Fit2p: microarray RNA expression level
- FIT3 (YOR383C), Fit3p: microarray RNA expression level
- HSP82 (YPL240C), Hsp90 family chaperone HSP82: microarray RNA expression level
- BBP1 (YPL255W), Bbp1p: chromatin immunoprecipitation-chip
- CLN2 (YPL256C), cyclin CLN2: chromatin immunoprecipitation-chip
- ATP20 (YPR020W), F1F0 ATP synthase subunit g: microarray RNA expression level

Regulator: STB1
Regulator gene: YNL309W, Stb1p
